acetylglutamate kinase
Rhea reaction RHEA:14629 (part 1 of 2)

Enzyme classification: EC 2.7.2.8, acetylglutamate kinase
Equation: N-acetyl-L-glutamate + ATP = N-acetyl-L-glutamyl 5-phosphate + ADP
Left side:
- N-acetyl-L-glutamate [N-acetyl-L-glutamate(2−)]: CHEBI:44337; formula C7H9NO5, charge -2; SMILES CC(=O)N[C@@H](CCC(=O)[O-])C(=O)[O-]
- ATP [ATP(4−)]: CHEBI:30616; formula C10H12N5O13P3, charge -4; SMILES Nc1ncnc2c1ncn2[C@@H]1O[C@H](COP(=O)([O-])OP(=O)([O-])OP(=O)([O-])[O-])[C@@H](O)[C@H]1O
Right side:
- N-acetyl-L-glutamyl 5-phosphate [N-acetyl-L-γ-glutamyl phosphate(3−)]: CHEBI:57936; formula C7H9NO8P, charge -3; SMILES CC(=O)N[C@@H](CCC(=O)OP(=O)([O-])[O-])C(=O)[O-]
- ADP [ADP(3−)]: CHEBI:456216; formula C10H12N5O10P2, charge -3; SMILES Nc1ncnc2c1ncn2[C@@H]1O[C@H](COP(=O)([O-])OP(=O)([O-])[O-])[C@@H](O)[C@H]1O
Reaction SMILES (left to right): CC(=O)N[C@@H](CCC(=O)[O-])C(=O)[O-].NC1=NC=NC2=C1N=CN2[C@@H]1O[C@H](COP(=O)([O-])OP(=O)([O-])OP(=O)([O-])[O-])[C@@H](O)[C@H]1O>>CC(=O)N[C@@H](CCC(=O)OP(=O)([O-])[O-])C(=O)[O-].NC1=NC=NC2=C1N=CN2[C@@H]1O[C@H](COP(=O)([O-])OP(=O)([O-])[O-])[C@@H](O)[C@H]1O
Status: approved, chemically balanced.
Gene Ontology function: GO:0003991 acetylglutamate kinase activity
Cross-references: EcoCyc ACETYLGLUTKIN-RXN; MetaCyc ACETYLGLUTKIN-RXN; KEGG R02649

Enzymes curated in Swiss-Prot (570 proteins, 570 organisms):
- Arabidopsis thaliana (Mouse-ear cress): NAGK, Acetylglutamate kinase, chloroplastic (Q9SCL7; physiological direction left-to-right; experimental; PMID:16377628)
- Escherichia coli (strain K12): argB, Acetylglutamate kinase (P0A6C8; experimental; PMID:10393305, PMID:14623187)
- Saccharomyces cerevisiae (strain ATCC 204508 / S288c) (Baker's yeast): ARG5,6, Protein ARG5,6, mitochondrial (Q01217; physiological direction left-to-right; experimental; PMID:1851947)
- Schizosaccharomyces pombe (strain 972 / ATCC 24843) (Fission yeast): arg11, Protein arg11, mitochondrial (P31318; experimental; PMID:1313366)
- Thermotoga maritima (strain ATCC 43589 / DSM 3109 / JCM 10099 / NBRC 100826 / MSB8): argB, Acetylglutamate kinase (Q9X2A4; experimental; PMID:15342584)
- Thermus thermophilus (strain ATCC BAA-163 / DSM 7039 / HB27): argB, Acetylglutamate kinase (Q72HA9; experimental; PMID:25392000)
- Acaryochloris marina (strain MBIC 11017): argB, Acetylglutamate kinase (B0CAM3; by sequence model)
- Acetivibrio thermocellus (strain ATCC 27405 / DSM 1237 / JCM 9322 / NBRC 103400 / NCIMB 10682 / NRRL B-4536 / VPI 7372) (Clostridium thermocellum): argB, Acetylglutamate kinase (A3DGK6; by sequence model)
- Acidiphilium cryptum (strain JF-5): argB, Acetylglutamate kinase (A5G0G0; by sequence model)
- Acidobacterium capsulatum (strain ATCC 51196 / DSM 11244 / BCRC 80197 / JCM 7670 / NBRC 15755 / NCIMB 13165 / 161): argB, Acetylglutamate kinase (C1F4F1; by sequence model)
- Acidothermus cellulolyticus (strain ATCC 43068 / DSM 8971 / 11B): argB, Acetylglutamate kinase (A0LUC3; by sequence model)
- Acidovorax sp. (strain JS42): argB, Acetylglutamate kinase (A1W3L0; by sequence model)
- Acinetobacter baumannii (strain AB0057): argB, Acetylglutamate kinase (B7I7U4; by sequence model)
- Acinetobacter baumannii (strain AB307-0294): argB, Acetylglutamate kinase (B7GYK7; by sequence model)
- Acinetobacter baumannii (strain ACICU): argB, Acetylglutamate kinase (B2HV30; by sequence model)
- Acinetobacter baumannii (strain ATCC 17978 / DSM 105126 / CIP 53.77 / LMG 1025 / NCDC KC755 / 5377): argB, Acetylglutamate kinase (A3M326; by sequence model)
- Acinetobacter baumannii (strain AYE): argB, Acetylglutamate kinase (B0V8Y6; by sequence model)
- Acinetobacter baumannii (strain SDF): argB, Acetylglutamate kinase (B0VTE3; by sequence model)
- Acinetobacter baylyi (strain ATCC 33305 / BD413 / ADP1): argB, Acetylglutamate kinase (Q6FDQ8; by sequence model)
- Actinobacillus pleuropneumoniae serotype 3 (strain JL03): argB, Acetylglutamate kinase (B0BSQ0; by sequence model)
- Actinobacillus pleuropneumoniae serotype 5b (strain L20): argB, Acetylglutamate kinase (A3MYW5; by sequence model)
- Actinobacillus pleuropneumoniae serotype 7 (strain AP76): argB, Acetylglutamate kinase (B3H084; by sequence model)
- Actinobacillus succinogenes (strain ATCC 55618 / DSM 22257 / CCUG 43843 / 130Z): argB, Acetylglutamate kinase (A6VKY6; by sequence model)
- Aeromonas hydrophila subsp. hydrophila (strain ATCC 7966 / DSM 30187 / BCRC 13018 / CCUG 14551 / JCM 1027 / KCTC 2358 / NCIMB 9240 / NCTC 8049): argB, Acetylglutamate kinase (A0KFV1; by sequence model)
- Aeromonas salmonicida (strain A449): argB, Acetylglutamate kinase (A4SIM3; by sequence model)
- Afipia carboxidovorans (strain ATCC 49405 / DSM 1227 / KCTC 32145 / OM5) (Oligotropha carboxidovorans): argB, Acetylglutamate kinase (B6JJP1; by sequence model)
- Agrobacterium fabrum (strain C58 / ATCC 33970) (Agrobacterium tumefaciens (strain C58)): argB, Acetylglutamate kinase (Q8UIB7; by sequence model)
- Akkermansia muciniphila (strain ATCC BAA-835 / DSM 22959 / JCM 33894 / BCRC 81048 / CCUG 64013 / CIP 107961 / Muc): argB, Acetylglutamate kinase (B2URE3; by sequence model)
- Albidiferax ferrireducens (strain ATCC BAA-621 / DSM 15236 / T118) (Rhodoferax ferrireducens): argB, Acetylglutamate kinase (Q21SM4; by sequence model)
- Alcanivorax borkumensis (strain ATCC 700651 / DSM 11573 / NCIMB 13689 / SK2): argB, Acetylglutamate kinase (Q0VT62; by sequence model)
- Aliarcobacter butzleri (strain RM4018) (Arcobacter butzleri): argB, Acetylglutamate kinase (A8EWG2; by sequence model)
- Aliivibrio fischeri (strain ATCC 700601 / ES114) (Vibrio fischeri): argB, Acetylglutamate kinase (Q5E2E6; by sequence model)
- Aliivibrio fischeri (strain MJ11) (Vibrio fischeri): argB, Acetylglutamate kinase (B5FBP5; by sequence model)
- Alkalilimnicola ehrlichii (strain ATCC BAA-1101 / DSM 17681 / MLHE-1): argB, Acetylglutamate kinase (Q0ACJ6; by sequence model)
- Alkaliphilus metalliredigens (strain QYMF): argB, Acetylglutamate kinase (A6TTJ1; by sequence model)
- Alteromonas mediterranea (strain DSM 17117 / CIP 110805 / LMG 28347 / Deep ecotype): argB, Acetylglutamate kinase (B4S0H7; by sequence model)
- Anaeromyxobacter dehalogenans (strain 2CP-C): argB, Acetylglutamate kinase (Q2IMB4; by sequence model)
- Anaeromyxobacter dehalogenans (strain ATCC BAA-258 / DSM 21875 / 2CP-1): argB, Acetylglutamate kinase (B8J8V3; by sequence model)
- Anaeromyxobacter sp. (strain Fw109-5): argB, Acetylglutamate kinase (A7H6Q3; by sequence model)
- Anaeromyxobacter sp. (strain K): argB, Acetylglutamate kinase (B4ULH7; by sequence model)
- Aquifex aeolicus (strain VF5): argB, Acetylglutamate kinase (O67848; by sequence model)
- Archaeoglobus fulgidus (strain ATCC 49558 / DSM 4304 / JCM 9628 / NBRC 100126 / VC-16): argB, Acetylglutamate kinase (O28988; by sequence model)
- Aromatoleum aromaticum (strain DSM 19018 / LMG 30748 / EbN1) (Azoarcus sp. (strain EbN1)): argB, Acetylglutamate kinase (Q5P286; by sequence model)
- Arthrobacter sp. (strain FB24): argB, Acetylglutamate kinase (A0JV22; by sequence model)
- Azoarcus olearius: argB, Acetylglutamate kinase (A1KAK4; by sequence model)
- Azobacteroides pseudotrichonymphae genomovar. CFP2: argB, Acetylglutamate kinase (B6YS18; by sequence model)
- Azorhizobium caulinodans (strain ATCC 43989 / DSM 5975 / JCM 20966 / LMG 6465 / NBRC 14845 / NCIMB 13405 / ORS 571): argB, Acetylglutamate kinase (A8IPV3; by sequence model)
- Azotobacter vinelandii (strain DJ / ATCC BAA-1303): argB, Acetylglutamate kinase (C1DI53; by sequence model)
- Bacillus amyloliquefaciens (Bacillus velezensis): argB, Acetylglutamate kinase (P68728; by sequence model)
- Bacillus anthracis: argB, Acetylglutamate kinase (Q81M97; by sequence model)
- Bacillus anthracis (strain A0248): argB, Acetylglutamate kinase (C3P7R6; by sequence model)
- Bacillus anthracis (strain CDC 684 / NRRL 3495): argB, Acetylglutamate kinase (C3LJQ7; by sequence model)
- Bacillus cereus (strain 03BB102): argB, Acetylglutamate kinase (C1ER04; by sequence model)
- Bacillus cereus (strain AH187): argB, Acetylglutamate kinase (B7HNP7; by sequence model)
- Bacillus cereus (strain AH820): argB, Acetylglutamate kinase (B7JLY5; by sequence model)
- Bacillus cereus (strain ATCC 10987 / NRS 248): argB, Acetylglutamate kinase (Q731G5; by sequence model)
- Bacillus cereus (strain ATCC 14579 / DSM 31 / CCUG 7414 / JCM 2152 / NBRC 15305 / NCIMB 9373 / NCTC 2599 / NRRL B-3711): argB, Acetylglutamate kinase (Q818W1; by sequence model)
- Bacillus cereus (strain B4264): argB, Acetylglutamate kinase (B7HB02; by sequence model)
- Bacillus cereus (strain G9842): argB, Acetylglutamate kinase (B7IWP4; by sequence model)
- Bacillus cereus (strain Q1): argB, Acetylglutamate kinase (B9IXC7; by sequence model)
- Bacillus cereus (strain ZK / E33L): argB, Acetylglutamate kinase (Q635F2; by sequence model)
- Bacillus cytotoxicus (strain DSM 22905 / CIP 110041 / 391-98 / NVH 391-98): argB, Acetylglutamate kinase (A7GSF2; by sequence model)
- Bacillus licheniformis (strain ATCC 14580 / DSM 13 / JCM 2505 / CCUG 7422 / NBRC 12200 / NCIMB 9375 / NCTC 10341 / NRRL NRS-1264 / Gibson 46): argB, Acetylglutamate kinase (Q65LE8; by sequence model)
- Bacillus mycoides (strain KBAB4) (Bacillus weihenstephanensis): argB, Acetylglutamate kinase (A9VG70; by sequence model)
- Bacillus pumilus (strain SAFR-032): argB, Acetylglutamate kinase (A8FBW1; by sequence model)
- Bacillus subtilis (strain 168): argB, Acetylglutamate kinase (P68729; by sequence model)
- Bacillus thuringiensis (strain Al Hakam): argB, Acetylglutamate kinase (A0RID0; by sequence model)
- Bacillus thuringiensis subsp. konkukian (strain 97-27): argB, Acetylglutamate kinase (Q6HE30; by sequence model)
- Bacillus velezensis (strain DSM 23117 / BGSC 10A6 / LMG 26770 / FZB42) (Bacillus amyloliquefaciens subsp. plantarum): argB, Acetylglutamate kinase (A7Z3A9; by sequence model)
- Bacteroides fragilis (strain ATCC 25285 / DSM 2151 / CCUG 4856 / JCM 11019 / LMG 10263 / NCTC 9343 / Onslow / VPI 2553 / EN-2): argB, Acetylglutamate kinase (Q5LIQ2; by sequence model)
- Bacteroides fragilis (strain YCH46): argB, Acetylglutamate kinase (Q64ZT7; by sequence model)
- Bacteroides thetaiotaomicron (strain ATCC 29148 / DSM 2079 / JCM 5827 / CCUG 10774 / NCTC 10582 / VPI-5482 / E50): argB, Acetylglutamate kinase (Q8A2B0; by sequence model)
- Bartonella bacilliformis (strain ATCC 35685 / KC583 / Herrer 020/F12,63): argB, Acetylglutamate kinase (A1UUC1; by sequence model)
- Bartonella henselae (strain ATCC 49882 / DSM 28221 / CCUG 30454 / Houston 1) (Rochalimaea henselae): argB, Acetylglutamate kinase (Q6G552; by sequence model)
- Bartonella quintana (strain Toulouse) (Rochalimaea quintana): argB, Acetylglutamate kinase (Q6G1F7; by sequence model)
- Bartonella tribocorum (strain DSM 28219 / CCUG 45778 / CIP 105476 / IBS 506): argB, Acetylglutamate kinase (A9ILI4; by sequence model)
- Beutenbergia cavernae (strain ATCC BAA-8 / DSM 12333 / CCUG 43141 / JCM 11478 / NBRC 16432 / NCIMB 13614 / HKI 0122): argB, Acetylglutamate kinase (C5BW20; by sequence model)
- Bifidobacterium adolescentis (strain ATCC 15703 / DSM 20083 / NCTC 11814 / E194a): argB, Acetylglutamate kinase (A1A1X1; by sequence model)
- Bifidobacterium animalis subsp. lactis (strain AD011): argB, Acetylglutamate kinase (B8DU56; by sequence model)
- Bifidobacterium longum (strain DJO10A): argB, Acetylglutamate kinase (B3DSZ1; by sequence model)
- Bifidobacterium longum (strain NCC 2705): argB, Acetylglutamate kinase (P59295; by sequence model)
- Bifidobacterium longum subsp. infantis (strain ATCC 15697 / DSM 20088 / JCM 1222 / NCTC 11817 / S12): argB, Acetylglutamate kinase (B7GTP4; by sequence model)
- Bordetella avium (strain 197N): argB, Acetylglutamate kinase (Q2KU83; by sequence model)
- Bordetella bronchiseptica (strain ATCC BAA-588 / NCTC 13252 / RB50) (Alcaligenes bronchisepticus): argB, Acetylglutamate kinase (Q7WEW1; by sequence model)
- Bordetella parapertussis (strain 12822 / ATCC BAA-587 / NCTC 13253): argB, Acetylglutamate kinase (Q7W3I6; by sequence model)
- Bordetella pertussis (strain Tohama I / ATCC BAA-589 / NCTC 13251): argB, Acetylglutamate kinase (Q7VSM2; by sequence model)
- Bordetella petrii (strain ATCC BAA-461 / DSM 12804 / CCUG 43448 / CIP 107267 / Se-1111R): argB, Acetylglutamate kinase (A9I0K4; by sequence model)
- Brachyspira hyodysenteriae (strain ATCC 49526 / WA1): argB, Acetylglutamate kinase (C0QYU9; by sequence model)
- Bradyrhizobium diazoefficiens (strain JCM 10833 / BCRC 13528 / IAM 13628 / NBRC 14792 / USDA 110): argB, Acetylglutamate kinase (Q89BP7; by sequence model)
- Bradyrhizobium sp. (strain BTAi1 / ATCC BAA-1182): argB, Acetylglutamate kinase (A5ESP9; by sequence model)
- Bradyrhizobium sp. (strain ORS 278): argB, Acetylglutamate kinase (A4YLC7; by sequence model)
- Brevibacillus brevis (strain 47 / JCM 6285 / NBRC 100599): argB, Acetylglutamate kinase (C0Z6T0; by sequence model)
- Brucella abortus (strain 2308): argB, Acetylglutamate kinase (Q2YJR0; by sequence model)
- Brucella abortus (strain S19): argB, Acetylglutamate kinase (B2SC12; by sequence model)
- Brucella abortus biovar 1 (strain 9-941): argB, Acetylglutamate kinase (Q576T8; by sequence model)
- Brucella anthropi (strain ATCC 49188 / DSM 6882 / CCUG 24695 / JCM 21032 / LMG 3331 / NBRC 15819 / NCTC 12168 / Alc 37) (Ochrobactrum anthropi): argB, Acetylglutamate kinase (A6WYM1; by sequence model)
- Brucella canis (strain ATCC 23365 / NCTC 10854 / RM-666): argB, Acetylglutamate kinase (A9MCV1; by sequence model)
- Brucella melitensis biotype 1 (strain ATCC 23456 / CCUG 17765 / NCTC 10094 / 16M): argB, Acetylglutamate kinase (Q8YDA5; by sequence model)
- Brucella melitensis biotype 2 (strain ATCC 23457): argB, Acetylglutamate kinase (C0RMG5; by sequence model)
- Brucella ovis (strain ATCC 25840 / 63/290 / NCTC 10512): argB, Acetylglutamate kinase (A5VVT1; by sequence model)
- Brucella suis (strain ATCC 23445 / NCTC 10510): argB, Acetylglutamate kinase (A9WW36; by sequence model)
- Brucella suis biovar 1 (strain 1330): argB, Acetylglutamate kinase (P59296; by sequence model)
- Buchnera aphidicola subsp. Acyrthosiphon pisum (strain 5A): argB, Acetylglutamate kinase (B8D8K7; by sequence model)
- Buchnera aphidicola subsp. Acyrthosiphon pisum (strain APS) (Acyrthosiphon pisum symbiotic bacterium): argB, Acetylglutamate kinase (P57157; by sequence model)
- Buchnera aphidicola subsp. Acyrthosiphon pisum (strain Tuc7): argB, Acetylglutamate kinase (B8D6W1; by sequence model)
- Buchnera aphidicola subsp. Schizaphis graminum (strain Sg): argB, Acetylglutamate kinase (P59098; by sequence model)
- Burkholderia ambifaria (strain ATCC BAA-244 / DSM 16087 / CCUG 44356 / LMG 19182 / AMMD) (Burkholderia cepacia (strain AMMD)): argB, Acetylglutamate kinase (Q0BAX4; by sequence model)
- Burkholderia ambifaria (strain MC40-6): argB, Acetylglutamate kinase (B1YPR7; by sequence model)
- Burkholderia cenocepacia (strain ATCC BAA-245 / DSM 16553 / LMG 16656 / NCTC 13227 / J2315 / CF5610) (Burkholderia cepacia (strain J2315)): argB, Acetylglutamate kinase (B4E7Y8; by sequence model)
- Burkholderia cenocepacia (strain HI2424): argB, Acetylglutamate kinase (A0KBG7; by sequence model)
- Burkholderia lata (strain ATCC 17760 / DSM 23089 / LMG 22485 / NCIMB 9086 / R18194 / 383): argB, Acetylglutamate kinase (Q39BX5; by sequence model)
- Burkholderia mallei (strain ATCC 23344): argB, Acetylglutamate kinase (Q62F04; by sequence model)
- Burkholderia mallei (strain NCTC 10229): argB, Acetylglutamate kinase (A2S874; by sequence model)
- Burkholderia mallei (strain NCTC 10247): argB, Acetylglutamate kinase (A3MRR8; by sequence model)
- Burkholderia mallei (strain SAVP1): argB, Acetylglutamate kinase (A1V7K1; by sequence model)
- Burkholderia orbicola (strain AU 1054): argB, Acetylglutamate kinase (Q1BSM4; by sequence model)
- Burkholderia orbicola (strain MC0-3): argB, Acetylglutamate kinase (B1K0G5; by sequence model)
- Burkholderia pseudomallei (strain 1106a): argB, Acetylglutamate kinase (A3NQ57; by sequence model)
- Burkholderia pseudomallei (strain 1710b): argB, Acetylglutamate kinase (Q3JXA9; by sequence model)
- Burkholderia pseudomallei (strain 668): argB, Acetylglutamate kinase (A3N4G7; by sequence model)
- Burkholderia pseudomallei (strain K96243): argB, Acetylglutamate kinase (Q63YI7; by sequence model)
- Burkholderia thailandensis (strain ATCC 700388 / DSM 13276 / CCUG 48851 / CIP 106301 / E264): argB, Acetylglutamate kinase (Q2T281; by sequence model)
- Burkholderia vietnamiensis (strain G4 / LMG 22486) (Burkholderia cepacia (strain R1808)): argB, Acetylglutamate kinase (A4JIR7; by sequence model)
- Caldanaerobacter subterraneus subsp. tengcongensis (strain DSM 15242 / JCM 11007 / NBRC 100824 / MB4) (Thermoanaerobacter tengcongensis): argB, Acetylglutamate kinase (Q8R7C0; by sequence model)
- Caldicellulosiruptor bescii (strain ATCC BAA-1888 / DSM 6725 / KCTC 15123 / Z-1320) (Anaerocellum thermophilum): argB, Acetylglutamate kinase (B9MR75; by sequence model)
- Caldicellulosiruptor saccharolyticus (strain ATCC 43494 / DSM 8903 / Tp8T 6331): argB, Acetylglutamate kinase (A4XJN8; by sequence model)
- Campylobacter curvus (strain 525.92): argB, Acetylglutamate kinase (A7GXW0; by sequence model)
- Campylobacter fetus subsp. fetus (strain 82-40): argB, Acetylglutamate kinase (A0RPV9; by sequence model)
- Campylobacter hominis (strain ATCC BAA-381 / DSM 21671 / CCUG 45161 / LMG 19568 / NCTC 13146 / CH001A): argB, Acetylglutamate kinase (A7I241; by sequence model)
- Campylobacter jejuni (strain RM1221): argB, Acetylglutamate kinase (Q5HWN6; by sequence model)
- Campylobacter jejuni subsp. doylei (strain ATCC BAA-1458 / RM4099 / 269.97): argB, Acetylglutamate kinase (A7H1S5; by sequence model)
- Campylobacter jejuni subsp. jejuni serotype O:2 (strain ATCC 700819 / NCTC 11168): argB, Acetylglutamate kinase (Q9PIR8; by sequence model)
- Campylobacter jejuni subsp. jejuni serotype O:23/36 (strain 81-176): argB, Acetylglutamate kinase (A1VXU8; by sequence model)
- Campylobacter jejuni subsp. jejuni serotype O:6 (strain 81116 / NCTC 11828): argB, Acetylglutamate kinase (A8FK16; by sequence model)
- Candida albicans (Yeast): ARG5,6, Protein ARG5,6, mitochondrial (P78586)
- Carboxydothermus hydrogenoformans (strain ATCC BAA-161 / DSM 6008 / Z-2901): argB, Acetylglutamate kinase (Q3A9W2; by sequence model)
- Caulobacter sp. (strain K31): argB, Acetylglutamate kinase (B0T130; by sequence model)
- Caulobacter vibrioides (strain ATCC 19089 / CIP 103742 / CB 15) (Caulobacter crescentus): argB, Acetylglutamate kinase (Q9ABE5; by sequence model)
- Caulobacter vibrioides (strain NA1000 / CB15N) (Caulobacter crescentus): argB, Acetylglutamate kinase (B8GYF5; by sequence model)
- Cellvibrio japonicus (strain Ueda107) (Pseudomonas fluorescens subsp. cellulosa): argB, Acetylglutamate kinase (B3PG71; by sequence model)
- Cereibacter sphaeroides (strain ATCC 17023 / DSM 158 / JCM 6121 / CCUG 31486 / LMG 2827 / NBRC 12203 / NCIMB 8253 / ATH 2.4.1.) (Rhodobacter sphaeroides): argB, Acetylglutamate kinase (Q3IYY2; by sequence model)
- Cereibacter sphaeroides (strain ATCC 17025 / ATH 2.4.3) (Rhodobacter sphaeroides): argB, Acetylglutamate kinase (A4WWI7; by sequence model)
- Cereibacter sphaeroides (strain ATCC 17029 / ATH 2.4.9) (Rhodobacter sphaeroides): argB, Acetylglutamate kinase (A3PNB5; by sequence model)
- Cereibacter sphaeroides (strain KD131 / KCTC 12085) (Rhodobacter sphaeroides): argB, Acetylglutamate kinase (B9KP00; by sequence model)
- Chelativorans sp. (strain BNC1): argB, Acetylglutamate kinase (Q11LE1; by sequence model)
- Chlorobaculum parvum (strain DSM 263 / NCIMB 8327) (Chlorobium vibrioforme subsp. thiosulfatophilum): argB, Acetylglutamate kinase (B3QN94; by sequence model)
- Chlorobaculum tepidum (strain ATCC 49652 / DSM 12025 / NBRC 103806 / TLS) (Chlorobium tepidum): argB, Acetylglutamate kinase (P59297; by sequence model)
- Chlorobium chlorochromatii (strain CaD3): argB, Acetylglutamate kinase (Q3ASI5; by sequence model)
- Chlorobium limicola (strain DSM 245 / NBRC 103803 / 6330): argB, Acetylglutamate kinase (B3ECN9; by sequence model)
- Chlorobium luteolum (strain DSM 273 / BCRC 81028 / 2530) (Pelodictyon luteolum): argB, Acetylglutamate kinase (Q3B422; by sequence model)
- Chlorobium phaeobacteroides (strain DSM 266 / SMG 266 / 2430): argB, Acetylglutamate kinase (A1BG26; by sequence model)
- Chlorobium phaeovibrioides (strain DSM 265 / 1930) (Prosthecochloris vibrioformis (strain DSM 265)): argB, Acetylglutamate kinase (A4SEI5; by sequence model)
- Chloroflexus aggregans (strain MD-66 / DSM 9485): argB, Acetylglutamate kinase (B8G2Z2; by sequence model)
- Chloroflexus aurantiacus (strain ATCC 29364 / DSM 637 / Y-400-fl): argB, Acetylglutamate kinase (B9LDR9; by sequence model)
- Chloroflexus aurantiacus (strain ATCC 29366 / DSM 635 / J-10-fl): argB, Acetylglutamate kinase (A9WKG4; by sequence model)
- Chromobacterium violaceum (strain ATCC 12472 / DSM 30191 / JCM 1249 / CCUG 213 / NBRC 12614 / NCIMB 9131 / NCTC 9757 / MK): argB, Acetylglutamate kinase (Q7NR63; by sequence model)
- Chromohalobacter israelensis (strain ATCC BAA-138 / DSM 3043 / CIP 106854 / NCIMB 13768 / 1H11) (Chromohalobacter salexigens): argB, Acetylglutamate kinase (Q1QT79; by sequence model)
- Citrifermentans bemidjiense (strain ATCC BAA-1014 / DSM 16622 / JCM 12645 / Bem) (Geobacter bemidjiensis): argB, Acetylglutamate kinase (B5ED10; by sequence model)
- Citrobacter koseri (strain ATCC BAA-895 / CDC 4225-83 / SGSC4696): argB, Acetylglutamate kinase (A8AKW3; by sequence model)
- Clavibacter michiganensis subsp. michiganensis (strain NCPPB 382): argB, Acetylglutamate kinase (A5CSJ6; by sequence model)
- Clavibacter sepedonicus (Clavibacter michiganensis subsp. sepedonicus): argB, Acetylglutamate kinase (B0RHD2; by sequence model)
- Clostridioides difficile (strain 630) (Peptoclostridium difficile): argB, Acetylglutamate kinase (Q188A2; by sequence model)
- Clostridium acetobutylicum (strain ATCC 824 / DSM 792 / JCM 1419 / IAM 19013 / LMG 5710 / NBRC 13948 / NRRL B-527 / VKM B-1787 / 2291 / W): argB, Acetylglutamate kinase (Q97GH8; by sequence model)
- Clostridium beijerinckii (strain ATCC 51743 / NCIMB 8052) (Clostridium acetobutylicum): argB, Acetylglutamate kinase (A6M1Z8; by sequence model)
- Clostridium kluyveri (strain ATCC 8527 / DSM 555 / NBRC 12016 / NCIMB 10680 / K1): argB, Acetylglutamate kinase (A5N8G6; by sequence model)
- Clostridium kluyveri (strain NBRC 12016): argB, Acetylglutamate kinase (B9E1X2; by sequence model)
- Clostridium novyi (strain NT): argB, Acetylglutamate kinase (A0Q1F1; by sequence model)
- Colwellia psychrerythraea (strain 34H / ATCC BAA-681) (Vibrio psychroerythus): argB, Acetylglutamate kinase (Q489P5; by sequence model)
- Corynebacterium diphtheriae (strain ATCC 700971 / NCTC 13129 / Biotype gravis): argB, Acetylglutamate kinase (Q6NHG8; by sequence model)
- Corynebacterium efficiens (strain DSM 44549 / YS-314 / AJ 12310 / JCM 11189 / NBRC 100395): argB, Acetylglutamate kinase (Q8FTN3; by sequence model)
- Corynebacterium glutamicum (strain ATCC 13032 / DSM 20300 / JCM 1318 / BCRC 11384 / CCUG 27702 / LMG 3730 / NBRC 12168 / NCIMB 10025 / NRRL B-2784 / 534): argB, Acetylglutamate kinase (Q59281; by sequence model)
- Corynebacterium glutamicum (strain R): argB, Acetylglutamate kinase (A4QDZ0; by sequence model)
- Corynebacterium jeikeium (strain K411): argB, Acetylglutamate kinase (Q4JW02; by sequence model)
- Corynebacterium urealyticum (strain ATCC 43042 / DSM 7109): argB, Acetylglutamate kinase (B1VH34; by sequence model)
- Cronobacter sakazakii (strain ATCC BAA-894) (Enterobacter sakazakii): argB, Acetylglutamate kinase (A7ML88; by sequence model)
- Cupriavidus metallidurans (strain ATCC 43123 / DSM 2839 / NBRC 102507 / CH34) (Ralstonia metallidurans): argB, Acetylglutamate kinase (Q1LS50; by sequence model)
- Cupriavidus necator (strain ATCC 17699 / DSM 428 / KCTC 22496 / NCIMB 10442 / H16 / Stanier 337) (Ralstonia eutropha): argB, Acetylglutamate kinase (Q0KF61; by sequence model)
- Cupriavidus pinatubonensis (strain JMP 134 / LMG 1197) (Cupriavidus necator (strain JMP 134)): argB, Acetylglutamate kinase (Q476X1; by sequence model)
- Cutibacterium acnes (strain DSM 16379 / KPA171202) (Propionibacterium acnes): argB, Acetylglutamate kinase (Q6A814; by sequence model)
- Cyanidioschyzon merolae (strain NIES-3377 / 10D) (Unicellular red alga): argB, Acetylglutamate kinase (Q85FW5; by sequence model)
- Cyanidium caldarium (Red alga): argB, Acetylglutamate kinase (Q9TLT0; by sequence model)
- Cytophaga hutchinsonii (strain ATCC 33406 / DSM 1761 / CIP 103989 / NBRC 15051 / NCIMB 9469 / D465): argB, Acetylglutamate kinase (Q11QI8; by sequence model)
- Dechloromonas aromatica (strain RCB): argB, Acetylglutamate kinase (Q47IE5; by sequence model)
- Dehalococcoides mccartyi (strain ATCC BAA-2100 / JCM 16839 / KCTC 5957 / BAV1): argB, Acetylglutamate kinase (A5FQ84; by sequence model)
- Dehalococcoides mccartyi (strain ATCC BAA-2266 / KCTC 15142 / 195) (Dehalococcoides ethenogenes (strain 195)): argB, Acetylglutamate kinase (Q3Z730; by sequence model)
- Dehalococcoides mccartyi (strain CBDB1): argB, Acetylglutamate kinase (Q3ZYG3; by sequence model)
- Deinococcus geothermalis (strain DSM 11300 / CIP 105573 / AG-3a): argB, Acetylglutamate kinase (Q1J2A2; by sequence model)
- Deinococcus radiodurans (strain ATCC 13939 / DSM 20539 / JCM 16871 / CCUG 27074 / LMG 4051 / NBRC 15346 / NCIMB 9279 / VKM B-1422 / R1): argB, Acetylglutamate kinase (Q9RRP6; by sequence model)
- Delftia acidovorans (strain DSM 14801 / SPH-1): argB, Acetylglutamate kinase (A9BY30; by sequence model)
- Desulfitobacterium hafniense (strain DSM 10664 / DCB-2): argB, Acetylglutamate kinase (B8FWU9; by sequence model)
- Desulfitobacterium hafniense (strain Y51): argB, Acetylglutamate kinase (Q24ZJ1; by sequence model)
- Desulforamulus reducens (strain ATCC BAA-1160 / DSM 100696 / MI-1) (Desulfotomaculum reducens): argB, Acetylglutamate kinase (A4J169; by sequence model)
- Desulfotalea psychrophila (strain LSv54 / DSM 12343): argB, Acetylglutamate kinase (Q6AR56; by sequence model)
- Dictyostelium discoideum (Social amoeba): argC, Bifunctional protein argC, mitochondrial (Q54M18)
- Dinoroseobacter shibae (strain DSM 16493 / NCIMB 14021 / DFL 12): argB, Acetylglutamate kinase (A8LM96; by sequence model)
- Ectopseudomonas mendocina (strain ymp) (Pseudomonas mendocina): argB, Acetylglutamate kinase (A4Y0L1; by sequence model)
- Edwardsiella ictaluri (strain 93-146): argB, Acetylglutamate kinase (C5BC59; by sequence model)
- Ehrlichia canis (strain Jake): argB, Acetylglutamate kinase (Q3YS21; by sequence model)
- Ehrlichia chaffeensis (strain ATCC CRL-10679 / Arkansas): argB, Acetylglutamate kinase (Q2GGM8; by sequence model)
- Ehrlichia ruminantium (strain Gardel): argB, Acetylglutamate kinase (Q5FGU6; by sequence model)
- Ehrlichia ruminantium (strain Welgevonden): argB, Acetylglutamate kinase (Q5HB82; by sequence model)
- Endomicrobium trichonymphae: argB, Acetylglutamate kinase (B1H0L5; by sequence model)
- Enterobacter sp. (strain 638): argB, Acetylglutamate kinase (A4WG52; by sequence model)
- Erythrobacter litoralis (strain HTCC2594): argB, Acetylglutamate kinase (Q2N7E1; by sequence model)
- Escherichia coli (strain 55989 / EAEC): argB, Acetylglutamate kinase (B7LA54; by sequence model)
- Escherichia coli (strain ATCC 8739 / DSM 1576 / NBRC 3972 / NCIMB 8545 / WDCM 00012 / Crooks): argB, Acetylglutamate kinase (B1IVB9; by sequence model)
- Escherichia coli (strain K12 / DH10B): argB, Acetylglutamate kinase (B1XBC4; by sequence model)
- Escherichia coli (strain K12 / MC4100 / BW2952): argB, Acetylglutamate kinase (C5A0Q8; by sequence model)
- Escherichia coli (strain SE11): argB, Acetylglutamate kinase (B6I5H5; by sequence model)
- Escherichia coli (strain UTI89 / UPEC): argB, Acetylglutamate kinase (Q1R3V2; by sequence model)
- Escherichia coli O139:H28 (strain E24377A / ETEC): argB, Acetylglutamate kinase (A7ZUH7; by sequence model)
- Escherichia coli O157:H7: argB, Acetylglutamate kinase (P0A6C9; by sequence model)
- Escherichia coli O157:H7 (strain EC4115 / EHEC): argB, Acetylglutamate kinase (B5Z061; by sequence model)
- Escherichia coli O1:K1 / APEC: argB, Acetylglutamate kinase (A1AID7; by sequence model)
- Escherichia coli O45:K1 (strain S88 / ExPEC): argB, Acetylglutamate kinase (B7MI95; by sequence model)
- Escherichia coli O6:H1 (strain CFT073 / ATCC 700928 / UPEC): argB, Acetylglutamate kinase (P59298; by sequence model)
- Escherichia coli O6:K15:H31 (strain 536 / UPEC): argB, Acetylglutamate kinase (Q0TAA1; by sequence model)
- Escherichia coli O8 (strain IAI1): argB, Acetylglutamate kinase (B7M713; by sequence model)
- Escherichia coli O9:H4 (strain HS): argB, Acetylglutamate kinase (A8A767; by sequence model)
- Frankia alni (strain DSM 45986 / CECT 9034 / ACN14a): argB, Acetylglutamate kinase (Q0RFA8; by sequence model)
- Frankia casuarinae (strain DSM 45818 / CECT 9043 / HFP020203 / CcI3): argB, Acetylglutamate kinase (Q2J862; by sequence model)
- Geobacillus kaustophilus (strain HTA426): argB, Acetylglutamate kinase (Q5L1V3; by sequence model)
- Geobacillus sp. (strain WCH70): argB, Acetylglutamate kinase (C5D766; by sequence model)
- Geobacillus stearothermophilus (Bacillus stearothermophilus): argB, Acetylglutamate kinase (Q07905; by sequence model)
- Geobacillus thermodenitrificans (strain NG80-2): argB, Acetylglutamate kinase (A4IL48; by sequence model)
- Geobacter metallireducens (strain ATCC 53774 / DSM 7210 / GS-15): argB, Acetylglutamate kinase (Q39Z75; by sequence model)
- Geobacter sp. (strain M21): argB, Acetylglutamate kinase (C6E6Y1; by sequence model)
- Geobacter sulfurreducens (strain ATCC 51573 / DSM 12127 / PCA): argB, Acetylglutamate kinase (Q74GU4; by sequence model)
- Geotalea daltonii (strain DSM 22248 / JCM 15807 / FRC-32) (Geobacter daltonii): argB, Acetylglutamate kinase (B9M371; by sequence model)
- Geotalea uraniireducens (strain Rf4) (Geobacter uraniireducens): argB, Acetylglutamate kinase (A5GDA1; by sequence model)
- Gillisella ampelina (strain ATCC BAA-846 / DSM 112012 / S4) (Agrobacterium vitis): argB, Acetylglutamate kinase (B9JZL3; by sequence model)
- Gloeobacter violaceus (strain ATCC 29082 / PCC 7421): argB, Acetylglutamate kinase (Q7NEE9; by sequence model)
- Gluconacetobacter diazotrophicus (strain ATCC 49037 / DSM 5601 / CCUG 37298 / CIP 103539 / LMG 7603 / PAl5): argB, Acetylglutamate kinase (A9HKR8; by sequence model)
- Gluconobacter oxydans (strain 621H) (Gluconobacter suboxydans): argB, Acetylglutamate kinase (Q5FPX8; by sequence model)
- Gracilaria tenuistipitata var. liui (Red alga): argB, Acetylglutamate kinase (Q6B8Z0; by sequence model)
- Granulibacter bethesdensis (strain ATCC BAA-1260 / CGDNIH1): argB, Acetylglutamate kinase (Q0BU70; by sequence model)
- Haemophilus ducreyi (strain 35000HP / ATCC 700724): argB, Acetylglutamate kinase (Q7VMS6; by sequence model)
- Hahella chejuensis (strain KCTC 2396): argB, Acetylglutamate kinase (Q2SN65; by sequence model)
- Halalkalibacterium halodurans (strain ATCC BAA-125 / DSM 18197 / FERM 7344 / JCM 9153 / C-125) (Bacillus halodurans): argB, Acetylglutamate kinase (Q9K8V4; by sequence model)
- Halorhodospira halophila (strain DSM 244 / SL1) (Ectothiorhodospira halophila (strain DSM 244 / SL1)): argB, Acetylglutamate kinase (A1WZE7; by sequence model)
- Halothermothrix orenii (strain H 168 / OCM 544 / DSM 9562): argB, Acetylglutamate kinase (B8D1G8; by sequence model)
- Helicobacter hepaticus (strain ATCC 51449 / 3B1): argB, Acetylglutamate kinase (Q7VJR4; by sequence model)
- Heliobacterium modesticaldum (strain ATCC 51547 / Ice1): argB, Acetylglutamate kinase (B0TCA8; by sequence model)
- Herminiimonas arsenicoxydans: argB, Acetylglutamate kinase (A4G9B1; by sequence model)
- Hydrogenobaculum sp. (strain Y04AAS1): argB, Acetylglutamate kinase (B4U7A6; by sequence model)
- Hydrogenovibrio crunogenus (strain DSM 25203 / XCL-2) (Thiomicrospira crunogena): argB, Acetylglutamate kinase (Q31ED4; by sequence model)
- Hyphomonas neptunium (strain ATCC 15444): argB, Acetylglutamate kinase (Q0C545; by sequence model)
- Jannaschia sp. (strain CCS1): argB, Acetylglutamate kinase (Q28UR2; by sequence model)
- Janthinobacterium sp. (strain Marseille) (Minibacterium massiliensis): argB, Acetylglutamate kinase (A6T328; by sequence model)
- Kineococcus radiotolerans (strain ATCC BAA-149 / DSM 14245 / SRS30216): argB, Acetylglutamate kinase (A6WCT4; by sequence model)
- Klebsiella pneumoniae subsp. pneumoniae (strain ATCC 700721 / MGH 78578): argB, Acetylglutamate kinase (A6TGE3; by sequence model)
- Klebsiella variicola (strain 342) (Klebsiella pneumoniae): argB, Acetylglutamate kinase (B5XZ17; by sequence model)
- Koribacter versatilis (strain Ellin345): argB, Acetylglutamate kinase (Q1IIZ0; by sequence model)
- Kosmotoga olearia (strain ATCC BAA-1733 / DSM 21960 / TBF 19.5.1): argB, Acetylglutamate kinase (C5CHW9; by sequence model)
- Lachnoclostridium phytofermentans (strain ATCC 700394 / DSM 18823 / ISDg) (Clostridium phytofermentans): argB, Acetylglutamate kinase (A9KHN3; by sequence model)
- Lactiplantibacillus plantarum (strain ATCC BAA-793 / NCIMB 8826 / WCFS1) (Lactobacillus plantarum): argB, Acetylglutamate kinase (O08320; by sequence model)
- Lactococcus lactis subsp. cremoris (strain MG1363): argB, Acetylglutamate kinase (A2RM00; by sequence model)
- Lactococcus lactis subsp. cremoris (strain SK11): argB, Acetylglutamate kinase (Q030G2; by sequence model)
- Lactococcus lactis subsp. lactis (strain IL1403) (Streptococcus lactis): argB, Acetylglutamate kinase (Q9CHD2; by sequence model)
- Lawsonia intracellularis (strain PHE/MN1-00): argB, Acetylglutamate kinase (Q1MRI7; by sequence model)
- Leifsonia xyli subsp. xyli (strain CTCB07): argB, Acetylglutamate kinase (Q6AGD1; by sequence model)
- Leptospira biflexa serovar Patoc (strain Patoc 1 / Ames): argB, Acetylglutamate kinase (B0SIF3; by sequence model)
- Leptospira borgpetersenii serovar Hardjo-bovis (strain JB197): argB, Acetylglutamate kinase (Q04NM9; by sequence model)
- Leptospira borgpetersenii serovar Hardjo-bovis (strain L550): argB, Acetylglutamate kinase (Q04WW3; by sequence model)
- Leptospira interrogans serogroup Icterohaemorrhagiae serovar Lai (strain 56601): argB, Acetylglutamate kinase (P59299; by sequence model)
- Leptospira interrogans serogroup Icterohaemorrhagiae serovar copenhageni (strain Fiocruz L1-130): argB, Acetylglutamate kinase (Q75FU1; by sequence model)
- Leuconostoc citreum (strain KM20): argB, Acetylglutamate kinase (B1MWD1; by sequence model)
- Leuconostoc mesenteroides subsp. mesenteroides (strain ATCC 8293 / DSM 20343 / BCRC 11652 / CCM 1803 / JCM 6124 / NCDO 523 / NBRC 100496 / NCIMB 8023 / NCTC 12954 / NRRL B-1118 / 37Y): argB, Acetylglutamate kinase (Q040B2; by sequence model)
- Listeria innocua serovar 6a (strain ATCC BAA-680 / CLIP 11262): argB, Acetylglutamate kinase (Q92BB9; by sequence model)
- Listeria monocytogenes serotype 4a (strain HCC23): argB, Acetylglutamate kinase (B8DHF2; by sequence model)
- Listeria monocytogenes serotype 4b (strain CLIP80459): argB, Acetylglutamate kinase (C1KVN6; by sequence model)
- Listeria monocytogenes serotype 4b (strain F2365): argB, Acetylglutamate kinase (Q71Z78; by sequence model)
- Listeria monocytogenes serovar 1/2a (strain ATCC BAA-679 / EGD-e): argB, Acetylglutamate kinase (Q8Y6U3; by sequence model)
- Listeria welshimeri serovar 6b (strain ATCC 35897 / DSM 20650 / CCUG 15529 / CIP 8149 / NCTC 11857 / SLCC 5334 / V8): argB, Acetylglutamate kinase (A0AJ38; by sequence model)
- Magnetococcus marinus (strain ATCC BAA-1437 / JCM 17883 / MC-1): argB, Acetylglutamate kinase (A0LDX4; by sequence model)
- Mannheimia succiniciproducens (strain KCTC 0769BP / MBEL55E): argB, Acetylglutamate kinase (Q65W17; by sequence model)
- Marinobacter nauticus (strain ATCC 700491 / DSM 11845 / VT8) (Marinobacter aquaeolei): argB, Acetylglutamate kinase (A1U6L0; by sequence model)
- Marinomonas sp. (strain MWYL1): argB, Acetylglutamate kinase (A6VSX6; by sequence model)
- Mesorhizobium japonicum (strain LMG 29417 / CECT 9101 / MAFF 303099) (Mesorhizobium loti (strain MAFF 303099)): argB, Acetylglutamate kinase (Q98D76; by sequence model)
